MNXR132236: tryptophan--tRNA ligase

Reaction: diphosphate (MNXM11) + L-Tryptophanyl-AMP (MNXM168194) = ATP (MNXM3) + L-tryptophan (MNXM741553)
Not balanced or not checked.
Compounds:
- diphosphate (MNXM11; chebi:33019), HO7P2, charge -3, SMILES [H]OP(=O)([O-])OP(=O)([O-])[O-]
- L-Tryptophanyl-AMP (MNXM168194; sabiorkM:29153)
- ATP (MNXM3; chebi:30616), C10H12N5O13P3, charge -4, SMILES NC1=NC=NC2=C1N=CN2[C@@H]1O[C@H](COP(=O)([O-])OP(=O)([O-])OP(=O)([O-])[O-])[C@@H](O)[C@H]1O
- L-tryptophan (MNXM741553; chebi:57912), C11H12N2O2, charge 0, SMILES [NH3+][C@@H](CC1=CNC2=C1C=CC=C2)C(=O)[O-]
EC numbers: 6.1.1.2 (tryptophan--tRNA ligase)

The same reaction in each source database:
- SABIO-RK 13683: ATP + L-Tryptophan = Diphosphate + L-Tryptophanyl-AMP
